86 reactions in ModelSEED biochemistry, ordered through shared intermediates.

1. rxn11790 | R08262 | UDPglucuronate + Morphine <=> UDP + H+ + Morphine-3-glucuronide | EC 2.4.1.17
2. rxn11791 | R08263 | UDPglucuronate + Morphine <=> UDP + H+ + Morphine-6-glucuronide | EC 2.4.1.17
3. rxn11794 | tamoxifen,NADPH:oxygen oxidoreductase (N-oxide-forming) | NADPH + O2 + Tamoxifen => H2O + NADP + Tamoxifen N-oxide | EC 1.14.13.8
4. rxn11795 | R08267 | NADPH + O2 + H+ + Tamoxifen => H2O + NADP + Hydroxytamoxifen | EC 1.14.14.1
5. rxn11797 | R08269 | Hydroxytamoxifen => Endoxifen | EC 1.14.14.1
6. rxn11796 | R08268 | Tamoxifen => N-Desmethyltamoxifen | EC 1.14.14.1
7. rxn11798 | R08270 | NADPH + O2 + H+ + N-Desmethyltamoxifen => H2O + NADP + Endoxifen | EC 1.14.14.1
8. rxn11799 | R08271 | NADPH + O2 + H+ + Tamoxifen => H2O + NADP + alpha-Hydroxytamoxifen | EC 1.14.14.1
9. rxn11803 | R08275 | NADPH + O2 + H+ + Cyclophosphamide anhydrous => H2O + NADP + 4-Hydroxycyclophosphamide | EC 1.14.14.1
10. rxn11805 | R08277 | 4-Hydroxycyclophosphamide <=> 2 H+ + 4-Ketocyclophosphamide | EC 1.14.14.1
11. rxn11804 | R08276 | Cyclophosphamide anhydrous => 2-Chloroethanal + 3-Dechloroethylifosfamide | EC 1.14.14.1
12. rxn11812 | R08284 | Nornitrogen mustard => Carboxyphosphamide
13. rxn11813 | R08285 | NADPH + O2 + H+ + Ifosfamide => H2O + NADP + 4-Hydroxyifosfamide | EC 1.14.14.1
14. rxn11816 | R08288 | 4-Hydroxyifosfamide <=> Aldoifosfamide
15. rxn11817 | R08289 | Aldoifosfamide <=> H+ + Propenal + Isophosphamide mustard
16. rxn11814 | R08286 | Ifosfamide => 2-Chloroethanal + 3-Dechloroethylifosfamide | EC 1.14.14.1
17. rxn11815 | R08287 | Ifosfamide => 2-Chloroethanal + 2-Dechloroethylifosfamide | EC 1.14.14.1
18. rxn11818 | R08290 | Alcoifosfamide => 2 H+ + Aldoifosfamide
19. rxn11820 | R08292 | Aldoifosfamide => Carboxyifosfamide
20. rxn11821 | R08293 | Lidocaine <=> Monoethylglycinexylidide | EC 1.14.14.1
21. rxn11824 | R08296 | Monoethylglycinexylidide => GX
22. rxn11822 | R08294 | NADPH + O2 + H+ + Lidocaine => H2O + NADP + 3-Hydroxylidocaine | EC 1.14.14.1
23. rxn11825 | R08297 | 3-Hydroxylidocaine <=> 3-Hydroxymonoethylglycinexylidide
24. rxn11828 | Lidocaine amidohydrolase | H2O + Lidocaine <=> H+ + 2,6-DMA + N,N-Diethylglycine | EC 3.1.1.1
25. rxn11827 | R08299 | 2,6-DMA => GX
26. rxn11831 | R08303 | NADPH + O2 + H+ + Felbamate => H2O + NADP + p-Hydroxyfelbamate | EC 1.14.14.1
27. rxn11832 | R08304 | NADPH + O2 + H+ + Felbamate => H2O + NADP + 2-Hydroxyfelbamate | EC 1.14.14.1
28. rxn11837 | R08309 | 4-Hydroxy-5-phenyltetrahydro-1,3-oxazin-2-one => 3-Carbamoyl-2-phenylpropionaldehyde
29. rxn11835 | 3-carbamoyl-2-phenylpropionaldehyde:NAD+ oxidoreductase | H2O + NAD + 3-Carbamoyl-2-phenylpropionaldehyde => NADH + 2 H+ + 3-Carbamoyl-2-phenylpropionic acid | EC 1.2.1.5; dG'0 -8.6 +/- 0.4 kcal/mol (eQuilibrator)
30. rxn12037 | R08311 | H2O + 5-Phenyl-1,3-oxazinane-2,4-dione <=> H+ + 3-Carbamoyl-2-phenylpropionic acid
31. rxn11838 | 4-hydroxy-5-phenyltetrahydro-1,3-oxazin-2-one:NAD+ oxidoreductase | NAD + 4-Hydroxy-5-phenyltetrahydro-1,3-oxazin-2-one => NADH + H+ + 5-Phenyl-1,3-oxazinane-2,4-dione | EC 1.1.1.1
32. rxn11840 | R08312 | NADPH + O2 + H+ + Carbamazepine => H2O + NADP + Carbamazepine epoxide | EC 1.14.14.1
33. rxn11841 | R08313 | NADPH + O2 + H+ + Carbamazepine => H2O + NADP + 3-Hydroxycarbamazepine | EC 1.14.14.1
34. rxn11843 | R08315 | 3-Hydroxycarbamazepine => 2,3-Dihydroxycarbamazepine
35. rxn11844 | R08316 | 2,3-Dihydroxycarbamazepine => 2 H+ + Carbamazepine-o-quinone
36. rxn11845 | R08317 | Carbamazepine => 2-Hydroxycarbamazepine
37. rxn11848 | R08320 | 2-Hydroxycarbamazepine => 2,3-Dihydroxycarbamazepine
38. rxn11846 | R08318 | 2-Hydroxyiminostilbene => 2-Hydroxycarbamazepine | EC 1.14.14.1
39. rxn11847 | R08319 | 2-Hydroxyiminostilbene => 2 H+ + 2H-Dibenz[b,f]azepin-2-one
40. rxn11849 | R08321 | GP 47779 => 2 H+ + Oxcarbazepine | dG'0 -11.3 +/- 0.6 kcal/mol (eQuilibrator)
41. rxn11850 | R08322 | GP 47779 => Dihydroxycarbazepine
42. rxn11842 | R08314 | Dihydroxycarbazepine => H2O + Carbamazepine epoxide | EC 3.3.2.-
43. rxn11851 | R08324 | Valproic acid <=> 2 H+ + 4-Ene-VPA | EC 1.14.14.1; dG'0 2.7 +/- 0.6 kcal/mol (eQuilibrator)
44. rxn11856 | R08329 | 4-Ene-VPA <=> 2 H+ + 2,4-Diene-VPA | dG'0 1.2 +/- 0.6 kcal/mol (eQuilibrator)
45. rxn11852 | R08325 | NADPH + O2 + H+ + Valproic acid => H2O + NADP + 4-OH-VPA | EC 1.14.14.1
46. rxn11857 | R08330 | 4-OH-VPA => 2 H+ + 4-Keto-VPA | dG'0 -7.1 +/- 0.5 kcal/mol (eQuilibrator)
47. rxn11860 | R08333 | 4-Keto-VPA => 2-PSA | dG'0 -51.0 +/- 1.2 kcal/mol (Group contribution)
48. rxn11853 | R08326 | NADPH + O2 + H+ + Valproic acid => H2O + NADP + 5-OH-VPA | EC 1.14.14.1
49. rxn11861 | R08334 | 5-OH-VPA => 2-PGA
50. rxn11854 | R08327 | NADPH + O2 + H+ + Valproic acid => H2O + NADP + 3-OH-VPA | EC 1.14.14.1
51. rxn11862 | R08335 | 3-OH-VPA => 2 H+ + 3-Keto-VPA | dG'0 -7.1 +/- 0.5 kcal/mol (eQuilibrator)
52. rxn11863 | R08336 | Valproic acid <=> 2 H+ + 2-Ene-VPA | dG'0 1.2 +/- 0.6 kcal/mol (eQuilibrator)
53. rxn11865 | R08338 | H2O + 2-Ene-VPA <=> 3-OH-VPA | dG'0 0.2 +/- 0.5 kcal/mol (eQuilibrator)
54. rxn11864 | R08337 | Valproic acid <=> 2 H+ + 3-Ene-VPA | dG'0 2.0 +/- 0.5 kcal/mol (eQuilibrator)
55. rxn11866 | R08339 | Methadone => EDDP | EC 1.14.14.1
56. rxn11868 | R08341 | LAAM => nor-LAAM | EC 1.14.14.1
57. rxn11869 | R08342 | nor-LAAM => 2 H+ + dinor-LAAM | EC 1.14.14.1
58. rxn11871 | R08344 | Citalopram N-oxide => Citalopram | EC 1.14.14.1
59. rxn11870 | R08343 | Citalopram <=> Demethylcitalopram | EC 1.14.14.1
60. rxn11872 | R08345 | Demethylcitalopram <=> Didemethylcitalopram | EC 1.14.14.1
61. rxn11875 | didemethylcitalopram:oxygen oxidoreductase(deaminating)(flavin-containing) | H2O + O2 + Didemethylcitalopram => NH3 + H2O2 + Citalopram aldehyde | EC 1.4.3.4
62. rxn11876 | citalopram aldehyde:oxygen oxidoreductase | H2O + O2 + Citalopram aldehyde => H2O2 + H+ + Citalopram propionic acid | EC 1.2.3.1
63. rxn12035 | R08305 | H2O + H+ + Felbamate => CO2 + NH3 + 2-Phenyl-1,3-propanediol monocarbamate
64. rxn11834 | 2-phenyl-1,3-propanediol monocarbamate:NAD+ oxidoreductase | NAD + 2-Phenyl-1,3-propanediol monocarbamate <=> NADH + H+ + 3-Carbamoyl-2-phenylpropionaldehyde | EC 1.1.1.1; dG'0 6.9 +/- 0.3 kcal/mol (eQuilibrator)
65. rxn39893 | unnamed reaction | Methadone => 2-Ethylidene-1,5-dimethyl-3,3-diphenylpyrrolidine
66. rxn39894 | unnamed reaction | 2-Ethylidene-1,5-dimethyl-3,3-diphenylpyrrolidine => EMDP
67. rxn11867 | R08340 | EMDP => EDDP | EC 1.14.14.1
68. rxn11789 | R08261 | UDPglucuronate + Codeine <=> UDP + H+ + Codeine-6-glucuronide | EC 2.4.1.17
69. rxn11800 | R08272 | N-Desmethyltamoxifen <=> N,N-Didesmethyltamoxifen | EC 1.14.14.1
70. rxn11802 | R08274 | NADPH + O2 + H+ + N-Desmethyltamoxifen => H2O + NADP + alpha-Hydroxy-N-desmethyltamoxifen | EC 1.14.14.1
71. rxn11806 | R08278 | 4-Hydroxycyclophosphamide <=> Aldophosphamide
72. rxn11807 | R08279 | Aldophosphamide <=> H+ + Propenal + Phosphamide mustard
73. rxn11808 | 4-glutathionyl cyclophosphamide hydrolase | GSH + Aldophosphamide <=> H2O + 4-Glutathionyl cyclophosphamide | EC 2.5.1.18
74. rxn11809 | alcophosphamide:NAD+ oxidoreductase | NADH + H+ + Aldophosphamide <=> NAD + Alcophosphamide | EC 1.1.1.1
75. rxn11810 | carboxyphosphamide:NAD+ oxidoreductase | H2O + NAD + Aldophosphamide <=> NADH + 2 H+ + Carboxyphosphamide | EC 1.2.1.5
76. rxn11811 | carboxyphosphamide:NADP+ oxidoreductase | H2O + NADP + Aldophosphamide <=> NADPH + 2 H+ + Carboxyphosphamide | EC 1.2.1.5
77. rxn11819 | R08291 | 4-Hydroxyifosfamide <=> 2 H+ + 4-Ketoifosfamide | dG'0 4.1 +/- 1.7 kcal/mol (dGPredictor)
78. rxn11826 | R08298 | Monoethylglycinexylidide => 3-Hydroxymonoethylglycinexylidide
79. rxn11829 | R08301 | 2,6-DMA => 3,5-Dimethyl-4-aminophenol
80. rxn11992 | R03697 | H2O + Formaldehyde + Morphine + Oxidized flavoprotein <=> O2 + Codeine + Reduced flavoprotein | EC 1.14.14.1
81. rxn12031 | R08264 | O2 + Codeine + Reduced flavoprotein <=> H2O + Formaldehyde + Oxidized flavoprotein + Norcodeine | EC 1.14.14.1
82. rxn12032 | R08265 | O2 + Morphine + Reduced flavoprotein <=> H2O + Formaldehyde + Normorphine + Oxidized flavoprotein | EC 1.14.14.1
83. rxn12033 | Monoethylglycinexylidide amidohydrolase | H2O + Monoethylglycinexylidide <=> H+ + 2,6-DMA + N-Ethylglycine | EC 3.1.1.1
84. rxn12034 | R08302 | 2,6-DMA => 2-Amino-3-methylbenzoate
85. rxn12038 | Citalopram:oxygen oxidoreductase(deaminating)(flavin-containing) | H2O + O2 + Citalopram <=> H2O2 + (CH3)2NH + Citalopram aldehyde | EC 1.4.3.4
86. rxn12039 | Demethylcitalopram:oxygen oxidoreductase(deaminating)(flavin-containing) | H2O + O2 + Demethylcitalopram => H2O2 + Methanamine + Citalopram aldehyde | EC 1.4.3.4

Name of this KEGG pathway: Drug metabolism - cytochrome P450